(1,3)-beta-xylotetraose (cpd23819) in ModelSEED biochemistry

formula C20H34O17, charge 0, mass 546.0; SMILES O[C@@H]1[C@@H](O)[C@H](O[C@@H]2[C@@H](O)[C@H](O[C@@H]3[C@@H](O)[C@H](O[C@@H]4[C@@H](O)[C@H](O)OC[C@H]4O)OC[C@H]3O)OC[C@H]2O)OC[C@H]1O; InChIKey YIMKISJWNJZSQI-JTOFAPFQSA-N

MetaCyc CPD-13292

Formed in:
- H2O [inside] + ATP [inside] + (1,3)-beta-xylotetraose [outside] => ADP [inside] + Phosphate [inside] + H+ [inside] + (1,3)-beta-xylotetraose [inside] (rxn18516, EC 3.6.3.18)
- H2O + 13-BETA-D-XYLANS <=> (1,3)-beta-xylobiose + (1,3)-beta-xylotriose + (1,3)-beta-xylotetraose (rxn45273, EC 3.2.1.32)